Curated chemical-gene interactions, Comparative Toxicogenomics Database (part 63 of 72)
Organism: Homo sapiens

- 2-methyl-2H-pyrazole-3-carboxylic acid (2-methyl-4-o-tolylazophenyl)amide inhibits the reaction [the compound results in increased expression of WDCP mRNA] (PMID 28655636)
- [Air Pollutants results in increased abundance of the compound] which results in decreased expression of WDHD1 mRNA (PMID 37586242)
- [[Gasoline co-treated with 1-Butanol] results in increased abundance of [the compound co-treated with Polycyclic Aromatic Hydrocarbons]] which results in increased expression of WDR1 mRNA (PMID 29432896)
- [Air Pollutants results in increased abundance of the compound] which results in decreased expression of WDR11 mRNA (PMID 37586242)
- [Air Pollutants results in increased abundance of the compound] which results in decreased expression of WDR20 mRNA (PMID 37586242)
- [Vehicle Emissions results in increased abundance of the compound] which results in increased expression of WDR20 mRNA (PMID 36877189)
- [Air Pollutants results in increased abundance of the compound analog] which results in decreased expression of WDR24 mRNA (PMID 38156290)
- [Air Pollutants results in increased abundance of the compound] which results in increased expression of WDR26 mRNA (PMID 38200189)
- [Air Pollutants results in increased abundance of the compound analog] which results in increased expression of WDR31 mRNA (PMID 38156290)
- [Air Pollutants results in increased abundance of the compound] which results in increased expression of WDR31 mRNA (PMID 38156290)
- [Air Pollutants results in increased abundance of the compound] which results in decreased expression of WDR36 mRNA (PMID 37586242)
- [Air Pollutants results in increased abundance of the compound] which results in decreased expression of WDR47 mRNA (PMID 37586242)
- [Air Pollutants results in increased abundance of the compound] which results in decreased expression of WDR54 mRNA (PMID 37586242)
- [Air Pollutants results in increased abundance of the compound] which results in increased expression of WDR59 mRNA (PMID 37586242)
- [Air Pollutants results in increased abundance of the compound] which results in increased expression of WDR6 mRNA (PMID 37586242)
- [Air Pollutants results in increased abundance of the compound] which results in decreased expression of WDR61 mRNA (PMID 37586242)
- [Vehicle Emissions results in increased abundance of the compound] which results in increased expression of WDR74 mRNA (PMID 36877189)
- [Air Pollutants results in increased abundance of the compound] which results in decreased expression of WDR76 mRNA (PMID 37586242)
- [Air Pollutants results in increased abundance of the compound analog] which results in decreased expression of WDR81 mRNA (PMID 38156290)
- [Air Pollutants results in increased abundance of the compound] which results in decreased expression of WDR81 mRNA (PMID 38156290)
- [Air Pollutants results in increased abundance of the compound] which results in decreased expression of WDR82 mRNA (PMID 37586242)
- [Vehicle Emissions results in increased abundance of the compound] which results in increased expression of WDR83 mRNA (PMID 36877189)
- [Air Pollutants results in increased abundance of the compound] which results in increased expression of WDR86-AS1 mRNA (PMID 37586242)
- [Air Pollutants results in increased abundance of the compound] which results in increased expression of WDR97 mRNA (PMID 38156290)
- [Air Pollutants results in increased abundance of the compound analog] which results in increased expression of WDSUB1 mRNA (PMID 38156290)
- [Air Pollutants results in increased abundance of the compound] which results in decreased expression of WDSUB1 mRNA (PMID 37586242)
- [Air Pollutants results in increased abundance of the compound] which results in decreased expression of WEE1 mRNA (PMID 38156290)
- [Air Pollutants results in increased abundance of the compound] which results in decreased expression of WFDC2 mRNA (PMID 38156290)
- [Air Pollutants results in increased abundance of the compound] which affects the methylation of WFIKKN2 gene (PMID 35835166)
- [Air Pollutants results in increased abundance of the compound] which results in decreased expression of WHAMMP2 mRNA (PMID 37586242)
- [[Gasoline co-treated with Ethanol] results in increased abundance of [the compound co-treated with Polycyclic Aromatic Hydrocarbons]] which results in increased expression of WHR1 mRNA (PMID 29432896)
- [Air Pollutants results in increased abundance of the compound] which results in increased expression of WHRN mRNA (PMID 37586242)
- [Air Pollutants results in increased abundance of the compound] which results in increased expression of WIF1 mRNA (PMID 37586242)
- [Vehicle Emissions results in increased abundance of the compound] which results in decreased expression of WIZ mRNA (PMID 36877189)
- [Air Pollutants results in increased abundance of the compound] which results in decreased expression of WLS mRNA (PMID 37586242)
- [Vehicle Emissions results in increased abundance of the compound] which results in increased expression of WNK1 mRNA (PMID 36877189)
- [Air Pollutants results in increased abundance of the compound] which results in increased expression of WNK4 mRNA (PMID 38156290)
- [Air Pollutants results in increased abundance of the compound] which results in decreased expression of WNT10A mRNA (PMID 38156290)
- [Air Pollutants results in increased abundance of the compound] which results in decreased methylation of WNT10A gene (PMID 36442402)
- [Air Pollutants results in increased abundance of the compound] which results in increased expression of WNT10A mRNA (PMID 36442402)
- [Air Pollutants results in increased abundance of the compound] which results in decreased methylation of WNT10B gene (PMID 36442402)
- [Air Pollutants results in increased abundance of the compound] which results in increased expression of WNT10B mRNA (PMID 36442402)
- [Air Pollutants results in increased abundance of the compound analog] which results in increased expression of WNT3 mRNA (PMID 38156290)
- [Air Pollutants results in increased abundance of the compound] which results in increased expression of WNT3 mRNA (PMID 38156290)
- [Air Pollutants results in increased abundance of the compound analog] which results in decreased expression of WNT4 mRNA (PMID 38156290)
- [Air Pollutants results in increased abundance of the compound] which results in decreased expression of WNT4 mRNA (PMID 38156290)
- [Air Pollutants results in increased abundance of the compound] which results in decreased expression of WNT5A mRNA (PMID 37586242)
- [[Vehicle Emissions results in increased abundance of the compound] which co-treated with Allergens] results in increased expression of WNT5A mRNA (PMID 38851342)
- [[Gasoline co-treated with 1-Butanol] results in increased abundance of [the compound co-treated with Polycyclic Aromatic Hydrocarbons]] which results in increased expression of WRAP73 mRNA (PMID 29432896)
- [Air Pollutants results in increased abundance of the compound] which results in decreased expression of WRN mRNA (PMID 37586242)
- [Air Pollutants results in increased abundance of the compound] which results in increased expression of WRN mRNA (PMID 38156290)
- [Air Pollutants results in increased abundance of the compound] which results in increased expression of WSB1 mRNA (PMID 35653832)
- [[Gasoline co-treated with Ethanol] results in increased abundance of [the compound co-treated with Polycyclic Aromatic Hydrocarbons]] which results in decreased expression of WSB1 mRNA (PMID 29432896)
- [Air Pollutants results in increased abundance of the compound] which results in decreased expression of WSB2 mRNA (PMID 37586242)
- [Air Pollutants results in increased abundance of the compound analog] which results in decreased expression of WSCD1 mRNA (PMID 38156290)
- [Air Pollutants results in increased abundance of the compound] which results in decreased expression of WSCD1 mRNA (PMID 38156290)
- [Air Pollutants results in increased abundance of the compound] which results in increased expression of WTIP mRNA (PMID 38156290)
- [Air Pollutants results in increased abundance of the compound analog] which results in decreased expression of WWC1 mRNA (PMID 38156290)
- [Air Pollutants results in increased abundance of the compound] which results in decreased expression of WWC1 mRNA (PMID 38156290)
- [Vehicle Emissions results in increased abundance of the compound] which results in decreased expression of WWC2 mRNA (PMID 36877189)
- [Air Pollutants results in increased abundance of the compound analog] which results in decreased expression of WWOX mRNA (PMID 38156290)
- [Air Pollutants results in increased abundance of the compound] which results in decreased expression of WWP1 mRNA (PMID 37586242)
- [Air Pollutants results in increased abundance of the compound analog] which results in decreased expression of WWTR1 mRNA (PMID 38156290)
- [Air Pollutants results in increased abundance of the compound] which results in decreased expression of WWTR1 mRNA (PMID 38156290)
- [Vehicle Emissions results in increased abundance of the compound] which results in decreased expression of and results in decreased stability of WWTR1 protein (PMID 37832483)
- [Air Pollutants results in increased abundance of the compound analog] which results in increased expression of XBP1 mRNA (PMID 38156290)
- [Air Pollutants results in increased abundance of the compound] which results in increased expression of XBP1 mRNA (PMID 38156290)
- [[Gasoline co-treated with 1-Butanol] results in increased abundance of [the compound co-treated with Polycyclic Aromatic Hydrocarbons]] which results in increased expression of XBP1 mRNA (PMID 29432896)
- [Gasoline results in increased abundance of [the compound co-treated with Polycyclic Aromatic Hydrocarbons]] which results in increased expression of XBP1 mRNA (PMID 29432896)
- oxidized-L-alpha-1-palmitoyl-2-arachidonoyl-sn-glycero-3-phosphorylcholine promotes the reaction [the compound affects the expression of XBP1 mRNA] (PMID 17655762)
- the compound promotes the reaction [oxidized-L-alpha-1-palmitoyl-2-arachidonoyl-sn-glycero-3-phosphorylcholine affects the expression of XBP1 mRNA] (PMID 17655762)
- [Vehicle Emissions results in increased abundance of the compound] which results in decreased expression of XKR8 mRNA (PMID 36877189)
- [Air Pollutants results in increased abundance of the compound] which results in decreased expression of XPA mRNA (PMID 37586242)
- XPC gene SNP affects the susceptibility to [Air Pollutants results in increased abundance of the compound] (PMID 26655675)
- [[Gasoline co-treated with isobutyl alcohol] results in increased abundance of [the compound co-treated with Polycyclic Aromatic Hydrocarbons]] which results in decreased expression of XPNPEP1 mRNA (PMID 29432896)
- [Gasoline results in increased abundance of [the compound co-treated with Polycyclic Aromatic Hydrocarbons]] which results in increased expression of XPNPEP3 mRNA (PMID 29432896)
- [Air Pollutants results in increased abundance of the compound] which results in decreased expression of XPO1 mRNA (PMID 37586242)
- [Air Pollutants results in increased abundance of the compound analog] which results in increased expression of XPOT mRNA (PMID 38156290)
- [Air Pollutants results in increased abundance of the compound] which results in decreased expression of XPOT mRNA (PMID 37586242)
- [Air Pollutants results in increased abundance of the compound] which results in increased expression of XPOT mRNA (PMID 38156290)
- [Vehicle Emissions results in increased abundance of the compound] which results in increased expression of XRCC1 mRNA (PMID 36877189)
- [Air Pollutants results in increased abundance of the compound] which results in increased expression of XRCC2 mRNA (PMID 37586242)
- [Gasoline results in increased abundance of [the compound co-treated with Polycyclic Aromatic Hydrocarbons]] which results in increased expression of XRCC2 mRNA (PMID 29432896)
- [Air Pollutants results in increased abundance of the compound] which results in increased expression of XRCC3 mRNA (PMID 37586242)
- [[Gasoline co-treated with Ethanol] results in increased abundance of [the compound co-treated with Polycyclic Aromatic Hydrocarbons]] which results in increased expression of XRCC3 mRNA (PMID 29432896)
- [Gasoline results in increased abundance of [the compound co-treated with Polycyclic Aromatic Hydrocarbons]] which results in increased expression of XRCC3 mRNA (PMID 29432896)
- [Vehicle Emissions results in increased abundance of the compound] which results in increased expression of XRCC3 mRNA (PMID 36877189)
- [[Gasoline co-treated with Ethanol] results in increased abundance of [the compound co-treated with Polycyclic Aromatic Hydrocarbons]] which results in increased expression of XRCC6 mRNA (PMID 29432896)
- [[Gasoline co-treated with Ethanol] results in increased abundance of [the compound co-treated with Polycyclic Aromatic Hydrocarbons]] which results in increased expression of XRCC6P1 mRNA (PMID 29432896)
- [Vehicle Emissions results in increased abundance of the compound] which results in decreased phosphorylation of YAP1 protein (PMID 34852269)
- [Air Pollutants results in increased abundance of the compound analog] which results in increased expression of YARS1 mRNA (PMID 38156290)
- [Air Pollutants results in increased abundance of the compound] which results in increased expression of YARS1 mRNA (PMID 38156290)
- [[Gasoline co-treated with 1-Butanol] results in increased abundance of [the compound co-treated with Polycyclic Aromatic Hydrocarbons]] which results in increased expression of YARS1 mRNA (PMID 29432896)
- [Gasoline results in increased abundance of [the compound co-treated with Polycyclic Aromatic Hydrocarbons]] which results in increased expression of YARS1 mRNA (PMID 29432896)
- oxidized-L-alpha-1-palmitoyl-2-arachidonoyl-sn-glycero-3-phosphorylcholine promotes the reaction [the compound affects the expression of YARS1 mRNA] (PMID 17655762)
- the compound promotes the reaction [oxidized-L-alpha-1-palmitoyl-2-arachidonoyl-sn-glycero-3-phosphorylcholine affects the expression of YARS1 mRNA] (PMID 17655762)
- [Air Pollutants results in increased abundance of the compound] which results in decreased expression of YARS2 mRNA (PMID 37586242)
- [Air Pollutants results in increased abundance of the compound] which results in increased expression of YBX1 mRNA (PMID 38200189)
- [Air Pollutants results in increased abundance of the compound] which results in increased expression of YBX3 mRNA (PMID 38200189)
- [Air Pollutants results in increased abundance of the compound] which results in increased expression of YBX3P1 mRNA (PMID 38200189)
- [Gasoline results in increased abundance of [the compound co-treated with Polycyclic Aromatic Hydrocarbons]] which results in increased expression of YDJC mRNA (PMID 29432896)
- [Air Pollutants results in increased abundance of the compound] which results in decreased expression of YEATS4 mRNA (PMID 37586242)
- [Air Pollutants results in increased abundance of the compound] which results in decreased expression of YIF1A mRNA (PMID 37586242)
- [Air Pollutants results in increased abundance of the compound analog] which results in decreased expression of YIF1B mRNA (PMID 38156290)
- [Air Pollutants results in increased abundance of the compound] which results in decreased expression of YIPF5 mRNA (PMID 37586242)
- [Air Pollutants results in increased abundance of the compound] which results in increased expression of YJEFN3 mRNA (PMID 38156290)
- [Air Pollutants results in increased abundance of the compound] which results in increased expression of YOD1 mRNA (PMID 38200189)
- [Air Pollutants results in increased abundance of the compound] which results in decreased expression of YPEL1 mRNA (PMID 38156290)
- [Air Pollutants results in increased abundance of the compound] which results in increased expression of YPEL3 mRNA (PMID 37586242)
- [Air Pollutants results in increased abundance of the compound analog] which results in increased expression of YRDC mRNA (PMID 38156290)
- [Air Pollutants results in increased abundance of the compound] which results in decreased expression of YRDC mRNA (PMID 37586242)
- [Air Pollutants results in increased abundance of the compound] which results in increased expression of YRDC mRNA (PMID 38156290)
- [Air Pollutants results in increased abundance of the compound] which results in decreased expression of YTHDF2 mRNA (PMID 37586242)
- [Air Pollutants results in increased abundance of the compound] which results in decreased expression of YTHDF3 mRNA (PMID 37586242)
- [Air Pollutants results in increased abundance of the compound] which results in decreased expression of YWHAB mRNA (PMID 37586242)
- [Air Pollutants results in increased abundance of the compound] which results in increased expression of YWHAE mRNA (PMID 37586242)
- [Air Pollutants results in increased abundance of the compound] which results in decreased expression of YWHAG mRNA (PMID 37586242)
- [Air Pollutants results in increased abundance of the compound] which results in decreased expression of YWHAQ mRNA (PMID 37586242)
- [Vehicle Emissions results in increased abundance of the compound] which results in increased expression of YWHAZ mRNA (PMID 36877189)
- [Vehicle Emissions results in increased abundance of the compound] which results in decreased expression of YY1AP1 mRNA (PMID 36877189)
- [Air Pollutants results in increased abundance of the compound] which results in increased expression of ZAP70 mRNA (PMID 37586242)
- [Vehicle Emissions results in increased abundance of the compound] which results in increased expression of ZBED1 mRNA (PMID 36877189)
- [Air Pollutants results in increased abundance of the compound analog] which results in increased expression of ZBED3-AS1 mRNA (PMID 38156290)
- [Air Pollutants results in increased abundance of the compound] which results in increased expression of ZBED3-AS1 mRNA (PMID 38156290)
- [Vehicle Emissions results in increased abundance of the compound] which results in increased expression of ZBED5 mRNA (PMID 36877189)
- [Air Pollutants results in increased abundance of the compound] which results in increased expression of ZBP1 mRNA (PMID 37586242)
- [Air Pollutants results in increased abundance of the compound] which results in increased expression of ZBTB11 mRNA (PMID 34015297)
- [Vehicle Emissions results in increased abundance of the compound] which results in increased expression of ZBTB14 mRNA (PMID 36877189)
- [Air Pollutants results in increased abundance of the compound analog] which results in decreased expression of ZBTB16 mRNA (PMID 38156290)
- [Air Pollutants results in increased abundance of the compound] which results in decreased expression of ZBTB16 mRNA (PMID 38156290)
- [Air Pollutants results in increased abundance of the compound] which results in increased expression of ZBTB16 mRNA (PMID 37586242)
- [[Gasoline co-treated with 1-Butanol] results in increased abundance of [the compound co-treated with Polycyclic Aromatic Hydrocarbons]] which results in decreased expression of ZBTB16 mRNA (PMID 29432896)
- [[Gasoline co-treated with Ethanol] results in increased abundance of [the compound co-treated with Polycyclic Aromatic Hydrocarbons]] which results in decreased expression of ZBTB16 mRNA (PMID 29432896)
- [Vehicle Emissions results in increased abundance of the compound] which results in increased expression of ZBTB18 mRNA (PMID 36877189)
- [Air Pollutants results in increased abundance of the compound] which results in decreased expression of ZBTB2 mRNA (PMID 37586242)
- [Air Pollutants results in increased abundance of the compound] which results in decreased expression of ZBTB21 mRNA (PMID 37586242)
- [Air Pollutants results in increased abundance of the compound] which results in increased expression of ZBTB21 mRNA (PMID 38156290)
- [Air Pollutants results in increased abundance of the compound] which affects the methylation of ZBTB22 gene (PMID 35835166)
- 2-methyl-2H-pyrazole-3-carboxylic acid (2-methyl-4-o-tolylazophenyl)amide inhibits the reaction [the compound results in decreased expression of ZBTB26 mRNA] (PMID 28655636)
- [Air Pollutants results in increased abundance of the compound] which results in increased expression of ZBTB32 mRNA (PMID 37586242)
- [[Gasoline co-treated with Ethanol] results in increased abundance of [the compound co-treated with Polycyclic Aromatic Hydrocarbons]] which results in decreased expression of ZBTB33 mRNA (PMID 29432896)
- [Air Pollutants results in increased abundance of the compound] which results in decreased expression of ZBTB34 mRNA (PMID 37586242)
- [Air Pollutants results in increased abundance of the compound] which results in decreased expression of ZBTB41 mRNA (PMID 37586242)
- [Vehicle Emissions results in increased abundance of the compound] which results in increased expression of ZBTB46 mRNA (PMID 36877189)
- [Air Pollutants results in increased abundance of the compound] which results in increased expression of ZBTB46-AS1 mRNA (PMID 37586242)
- [[Gasoline co-treated with Ethanol] results in increased abundance of [the compound co-treated with Polycyclic Aromatic Hydrocarbons]] which results in increased expression of ZBTB48 mRNA (PMID 29432896)
- [Air Pollutants results in increased abundance of the compound] which results in decreased expression of ZBTB6 mRNA (PMID 37586242)
- [Air Pollutants results in increased abundance of the compound] which results in decreased expression of ZBTB7B mRNA (PMID 38156290)
- [Air Pollutants results in increased abundance of the compound] which results in decreased expression of ZBTB8A mRNA (PMID 37586242)
- 2-methyl-2H-pyrazole-3-carboxylic acid (2-methyl-4-o-tolylazophenyl)amide inhibits the reaction [the compound results in decreased expression of ZBTB8OS mRNA] (PMID 28655636)
- [[Gasoline co-treated with 1-Butanol] results in increased abundance of [the compound co-treated with Polycyclic Aromatic Hydrocarbons]] which results in decreased expression of ZBTB8OS mRNA (PMID 29432896)
- [Air Pollutants results in increased abundance of the compound] which results in increased expression of ZC2HC1C mRNA (PMID 38156290)
- [Air Pollutants results in increased abundance of the compound] which results in decreased expression of ZC3H12C mRNA (PMID 37586242)
- [Vehicle Emissions results in increased abundance of the compound] which results in increased expression of ZC3H12C mRNA (PMID 36877189)
- [Air Pollutants results in increased abundance of the compound] which results in decreased expression of ZC3H15 mRNA (PMID 37586242)
- [Air Pollutants results in increased abundance of the compound] which results in increased expression of ZC3H15 mRNA (PMID 34015297)
- [Air Pollutants results in increased abundance of the compound] which results in increased expression of ZC3H18 mRNA (PMID 37586242)
- [Air Pollutants results in increased abundance of the compound] which results in decreased expression of ZC3H18-DT mRNA (PMID 38200189)
- [[Gasoline co-treated with Ethanol] results in increased abundance of [the compound co-treated with Polycyclic Aromatic Hydrocarbons]] which results in decreased expression of ZC3H4 mRNA (PMID 29432896)
- [[Gasoline co-treated with isobutyl alcohol] results in increased abundance of [the compound co-treated with Polycyclic Aromatic Hydrocarbons]] which results in decreased expression of ZC3H4 mRNA (PMID 29432896)
- [Air Pollutants results in increased abundance of the compound] which results in increased expression of ZC3H6 mRNA (PMID 38156290)
- [Air Pollutants results in increased abundance of the compound] which results in increased expression of ZC3H8 mRNA (PMID 38156290)
- [Vehicle Emissions results in increased abundance of the compound] which results in decreased expression of ZC3HAV1 mRNA (PMID 36877189)
- [Air Pollutants results in increased abundance of the compound] which results in decreased expression of ZC3HAV1L mRNA (PMID 37586242)
- [Air Pollutants results in increased abundance of the compound] which results in decreased expression of ZC3HC1 mRNA (PMID 37586242)
- [Air Pollutants results in increased abundance of the compound] which results in decreased expression of ZCCHC10 mRNA (PMID 37586242)
- [Air Pollutants results in increased abundance of the compound] which results in decreased expression of ZCCHC24 mRNA (PMID 37586242)
- 2-methyl-2H-pyrazole-3-carboxylic acid (2-methyl-4-o-tolylazophenyl)amide inhibits the reaction [the compound results in decreased expression of ZCCHC7 mRNA] (PMID 28655636)
- [Air Pollutants results in increased abundance of the compound] which results in increased expression of ZCCHC7 mRNA (PMID 38156290)
- [Air Pollutants results in increased abundance of the compound] which results in decreased expression of ZCCHC8 mRNA (PMID 37586242)
- [Air Pollutants results in increased abundance of the compound] which results in decreased expression of ZCCHC9 mRNA (PMID 37586242)
- [Air Pollutants results in increased abundance of the compound] which results in increased expression of ZCWPW1 mRNA (PMID 38156290)
- [Air Pollutants results in increased abundance of the compound] which results in decreased expression of ZDBF2 mRNA (PMID 37586242)
- [Air Pollutants results in increased abundance of the compound] which results in increased expression of ZDBF2 mRNA (PMID 38156290)
- [Vehicle Emissions results in increased abundance of the compound] which results in increased expression of ZDBF2 mRNA (PMID 36877189)
- [Air Pollutants results in increased abundance of the compound] which results in increased expression of ZDHHC1 mRNA (PMID 37586242)
- [Air Pollutants results in increased abundance of the compound] which results in increased expression of ZDHHC11 mRNA (PMID 38156290)
- [Air Pollutants results in increased abundance of the compound analog] which results in decreased expression of ZDHHC12 mRNA (PMID 38156290)
- [Air Pollutants results in increased abundance of the compound] which results in decreased expression of ZDHHC12 mRNA (PMID 38156290)
- [Vehicle Emissions results in increased abundance of the compound] which results in decreased expression of ZDHHC18 mRNA (PMID 36877189)
- [Air Pollutants results in increased abundance of the compound] which results in decreased expression of ZDHHC2 mRNA (PMID 37586242)
- [Vehicle Emissions results in increased abundance of the compound] which results in increased expression of ZDHHC8 mRNA (PMID 36877189)
- [Air Pollutants results in increased abundance of the compound] which results in decreased expression of ZEB1 mRNA (PMID 37586242)
- [Vehicle Emissions results in increased abundance of the compound] which results in increased expression of ZEB1 mRNA (PMID 30010986)
- [Air Pollutants results in increased abundance of the compound] which results in decreased expression of ZEB1-AS1 mRNA (PMID 37586242)
- [Air Pollutants results in increased abundance of the compound] which results in increased expression of ZER1 mRNA (PMID 37586242)
- [Air Pollutants results in increased abundance of the compound analog] which results in increased expression of ZFAND1 mRNA (PMID 38156290)
- [Air Pollutants results in increased abundance of the compound] which results in decreased expression of ZFAND1 mRNA (PMID 37586242)
- [Air Pollutants results in increased abundance of the compound] which results in increased expression of ZFAND1 mRNA (PMID 38156290)
- [Air Pollutants results in increased abundance of the compound analog] which results in increased expression of ZFAND2A mRNA (PMID 38156290)
- [Air Pollutants results in increased abundance of the compound] which results in increased expression of ZFAND2A mRNA (PMID 38156290)
- [Air Pollutants results in increased abundance of the compound] which results in increased expression of ZFAND4 mRNA (PMID 38156290)
- [Vehicle Emissions results in increased abundance of the compound] which results in increased expression of ZFAND6 mRNA (PMID 36877189)
- [Air Pollutants results in increased abundance of the compound analog] which results in increased expression of ZFAS1 mRNA (PMID 38156290)
- [Air Pollutants results in increased abundance of the compound] which results in increased expression of ZFAS1 mRNA (PMID 38156290)
- [[Gasoline co-treated with 1-Butanol] results in increased abundance of [the compound co-treated with Polycyclic Aromatic Hydrocarbons]] which results in increased expression of ZFAS1 mRNA (PMID 29432896)
- [Vehicle Emissions results in increased abundance of the compound] which results in increased expression of ZFAT mRNA (PMID 36877189)
- [Air Pollutants results in increased abundance of the compound] which results in decreased expression of ZFHX4 mRNA (PMID 38156290)
- [Air Pollutants results in increased abundance of the compound] which results in decreased expression of ZFP14 mRNA (PMID 38156290)
- [Air Pollutants results in increased abundance of the compound] which results in decreased expression of ZFP30 mRNA (PMID 37586242)
- [Air Pollutants results in increased abundance of the compound] which results in increased expression of ZFP36 mRNA (PMID 37586242)
- [Air Pollutants results in increased abundance of the compound] which results in increased expression of ZFP36L1 mRNA (PMID 37586242)
- [Air Pollutants results in increased abundance of the compound analog] which results in decreased expression of ZFP36L2 mRNA (PMID 38156290)
- [Air Pollutants results in increased abundance of the compound] which results in decreased expression of ZFP36L2 mRNA (PMID 38156290)
- [Air Pollutants results in increased abundance of the compound] which results in increased expression of ZFP36L2 mRNA (PMID 37586242)
- [[Gasoline co-treated with Ethanol] results in increased abundance of [the compound co-treated with Polycyclic Aromatic Hydrocarbons]] which results in decreased expression of ZFP36L2 mRNA (PMID 29432896)

Compound: Particulate Matter (MeSH D052638)
